Organism: Homo sapiens

Regulation collected from pathway and interaction resources:
1. AURKA (Aurora kinase A) activates [this gene product] [PhosphoSite, RLIMS-P, SIGNOR; PMID 27192185]
2. Phosphorylation at Ser35 by AURKA [PhosphoSite]
3. Phosphorylation at Ser36 by AURKA [PhosphoSite, RLIMS-P, SIGNOR; PMID 27192185]
4. Binding partners, no direction known: CCDC85B [HINT, HPRD, Lit-BM-17, SPIKE; PMID 17014843, 16189514]; CEP44 [HPRD, HuRI, IntAct, SPIKE; PMID 16189514, 32296183]; CSRNP1 [HINT, HuRI, IntAct; PMID 33961781, 32296183]; DAXX [BioGRID, HINT, HPRD, HuRI, IntAct, Lit-BM-17, SPIKE; PMID 22609355, 11948183, 32296183, 17145710]; DVL2 [HPRD, SPIKE; PMID 16189514, 16713569]; FXR2 [HPRD, HuRI, IntAct, SPIKE; PMID 16189514, 32296183, 16713569]; GPBP1 [HuRI, IntAct, SPIKE; PMID 19060904, 32296183]; IKZF1 [HINT, HuRI, IntAct; PMID 33961781, 25416956]; INO80 [HINT, SPIKE; PMID 16230350, 33961781, 17145710]; INO80E [HINT, HuRI, IntAct, SPIKE; PMID 16230350, 18922472, 21303910, 33961781, 32296183, 17145710]; INSYN1 [HINT, HuRI, IntAct; PMID 33961781, 32296183]; KXD1 [HPRD, HuRI, IntAct; PMID 16189514, 32296183]; LSM6 [HPRD, SPIKE; PMID 15231747, 16189514]; MAGEA11 [HPRD, SPIKE; PMID 16189514]; MED4 [HPRD, HuRI, IntAct, SPIKE; PMID 16189514, 32296183]; NOP2 [HPRD, Lit-BM-17; PMID 9654073]; PBX2 [HPRD, SPIKE; PMID 14667819, 16189514]; PHC2 [HPRD, InnateDB, SPIKE; PMID 16189514, 16713569]; PINX1 [InnateDB, Lit-BM-17; PMID 15044100]; RALYL [HPRD, SPIKE; PMID 16189514]; RIPPLY3 [HINT, HuRI, IntAct; PMID 35914814, 32296183]; RUVBL1 [HINT, SPIKE; PMID 16230350, 33961781, 17145710]; RUVBL2 [HINT, SPIKE; PMID 16230350, 33961781, 17145710]; TERT [HPRD, InnateDB; PMID 15044100]; TRIM37 [HPRD, IntAct, SPIKE; PMID 16189514, 25416956, 16713569]; UPF3B [HPRD, SPIKE; PMID 15231747]; USHBP1 [HuRI, IntAct; PMID 25416956, 32296183]; WASHC3 [HuRI, IntAct; PMID 16189514, 19060904, 25416956, 31515488, 32296183]; WBP11 [HPRD, HuRI, IntAct, SPIKE; PMID 16189514, 32296183, 16713569]; ZBTB22 [HuRI, IntAct; PMID 25416956, 32296183]
5. Binding partners, no direction known: ZCCHC10 [HINT, HuRI, IntAct; PMID 33961781, 32296183]

Intercellular roles and location: intracellular

Target: MCRS1
Identifier: Q96EZ8
Protein name: Microspherule protein 1